Kawka2014 - Revealing the role of SGK1 in the dynamics of medulloblastoma using a mathematical model (BioModels MODEL1912090002)

This is a mathematical model of the Wnt signaling pathway in medulloblastoma comprised of two compartments. Composed of nine ordinary differential equations accounts for the formation and dissociation of complexes as well as the transcription, translation and transportation between the cytoplasm and the nucleus.
Publication: Revealing the role of SGK1 in the dynamics of medulloblastoma using a mathematical model. | Kawka J, Sturm D, Pleier S, Pfister S, Marciniak-Czochra A | Journal of theoretical biology , 8/ 2014 , Volume 354 , pages: 105-112 , PubMed ID: 24685888 | Institute of Applied Mathematics, Interdisciplinary Center for Scientific Computing (IWR) and BIOQUANT, University of Heidelberg, Germany. Electronic address: [e-mail removed]. | Deregulation of signaling pathways and subsequent abnormal interactions of downstream genes very often results in carcinogenesis. In this paper, we propose a two-compartment model describing intricate dynamics of the target genes of the Wnt signaling pathway in medulloblastoma. The system of nine nonlinear ordinary differential equations accounts for the formation and dissociation of complexes as well as for the transcription, translation and transport between the cytoplasm and the nucleus. We focus on the interplay between MYC and SGK1 (serum and glucocorticoid-inducible kinase 1), which are the products of Wnt/β-catenin signaling pathway, and GSK3β (glycogen synthase kinase). Numerical simulations of the model solutions yield a better understanding of the process and indicate the importance of the SGK1 gene in the development of medulloblastoma, which has been confirmed in our recent experiments. The model is calibrated based on the gene expression microarray data for two types of medulloblastoma, characterized by monosomy and trisomy of chromosome 6q to highlight the difference between diagnoses.

Format: SBML (L2V4)

Annotations: hasProperty (2 statements); Mathematical Modelling Ontology Ordinary differential equation model; Gene Ontology Wnt signaling pathway